Text mining of the figure suggests these Homo sapiens genes: TRAF2, MYD88, MTOR, TRAF6, TAB2, TAB1

Caption: Proposed anti-tumor mechanism of rubioncolin C.
Paper: Natural Naphthohydroquinone Dimer Rubioncolin C Exerts Anti-Tumor Activity by Inducing Apoptotic and Autophagic Cell Death and Inhibiting the NF-κB and Akt/mTOR/P70S6K Pathway in Human Cancer Cells. Jia Wang, et al. Cells. 2019 Dec;8(12):1593. PMC6953124, F9
Pathway figure: Proposed anti-tumor mechanism of rubioncolin C
